A KEGG ortholog group

## Functional classification
- KEGG Orthology (KO) > Brite Hierarchies > Protein families: metabolism > Peptidases and inhibitors
- KEGG Orthology (KO) > Brite Hierarchies > Protein families: genetic information processing > Chaperones and folding catalysts
- Peptidases and inhibitors > Serine peptidases > Family S8: subtilisin family
- Chaperones and folding catalysts > Intramolecular chaperones > Subtilisin family

Name of this ortholog: cell wall-associated protease
KEGG ortholog K13274
Symbol: wprA
EC: 3.4.21.-

## Genes in model organisms
- Bacillus subtilis subsp. subtilis 168: wprA

## Cross-references
- COG: COG1404

## References
- Margot P and Karamata D. The wprA gene of Bacillus subtilis 168, expressed during exponential growth, encodes a cell-wall-associated protease. Microbiology 142 ( Pt 12):3437-44 (1996) PMID:9004506
